# α-conotoxin-GIC
Type: peptide

Targets:
- nicotinic acetylcholine receptor α3 subunit [CHRNA3] (antagonist, selective; human; α3β2)
- nicotinic acetylcholine receptor α5 subunit [CHRNA5] (antagonist, selective; human)